# 3-(Indol-3-yl)acryloyl-CoA
KEGG compound C22207

## Properties
  Formula: C32H43N8O17P3S
  Exact mass: 936.1680
  Mol weight: 936.72

## Reactions
  (R)-3-(Indol-3-yl)lactoyl-CoA <=> 3-(Indol-3-yl)acryloyl-CoA + H2O (R12489, EC 4.2.1.175)
  3-(Indol-3-yl)acryloyl-CoA + (R)-(Indol-3-yl)lactate <=> 3-Indoleacrylate + (R)-3-(Indol-3-yl)lactoyl-CoA (R12493, EC 2.8.3.17)

## Cross-references
  PubChem: 405226398
